Ortholog: pre-B-cell leukemia transcription factor 4
KEGG ortholog K15611
Symbol: PBX4

## Functional classification
KEGG Orthology (KO) > Brite Hierarchies > Protein families: genetic information processing > Transcription factors
Transcription factors > Eukaryotic type > Helix-turn-helix > Homeo domain TALE

## Genes in model organisms
Homo sapiens (human): PBX4
Mus musculus (house mouse): Pbx4
Rattus norvegicus (rat): Pbx4
Danio rerio (zebrafish): pbx4

## References
Wagner K et al. Pbx4, a new Pbx family member on mouse chromosome 8, is expressed during spermatogenesis. Mech Dev 103:127-31 (2001) doi:10.1016/s0925-4773(01)00349-5
Laurent A et al. PBX proteins: much more than Hox cofactors. Int J Dev Biol 52:9-20 (2008) doi:10.1387/ijdb.072304al
